Pathway: fatty acid biosynthesis
Organism: Ectopseudomonas mendocina (strain ymp) (Pseudomonas mendocina)

Class: Lipid metabolism

Member: Acyl carrier protein, gene acpP (Pmen_1629), UniProt A4XSS7
  Location: Cytoplasm
  Function: Carrier of the growing fatty acid chain in fatty acid biosynthesis.
  Evidence for the pathway: by sequence model
Member: 3-hydroxydecanoyl-[acyl-carrier-protein] dehydratase, gene fabA (Pmen_2469), UniProt A4XV59, EC 4.2.1.59, 5.3.3.14
  a (3R)-hydroxyacyl-[ACP] = a (2E)-enoyl-[ACP] + H2O [RHEA:13097]
  (3R)-hydroxydecanoyl-[ACP] = (2E)-decenoyl-[ACP] + H2O [RHEA:41860]
  (2E)-decenoyl-[ACP] = (3Z)-decenoyl-[ACP] [RHEA:23568]
  Location: Cytoplasm
  Evidence for the pathway: by sequence model
